Ortholog: 4-chloro-allylglycine synthase
KEGG ortholog K23670
Symbol: besC
EC: 1.14.99.-

## Reactions catalysed
- 4-Chloro-L-lysine + Reduced acceptor + Oxygen <=> 2-Amino-4-chloro-4-pentenoic acid + Acceptor + Formaldehyde + Ammonia + H2O (R12408)

## Pathways
- Biosynthesis of various other secondary metabolites (map00997)
- Metabolic pathways (map01100)
- Biosynthesis of secondary metabolites (map01110)

## Modules
- Ethynylserine biosynthesis, lysine => ethynylserine (M00906)

## Cross-references
- COG: COG5424

## References
- Marchand JA et al. Discovery of a pathway for terminal-alkyne amino acid biosynthesis. Nature 567:420-424 (2019) doi:10.1038/s41586-019-1020-y
